geranyllinalool synthase ((E,E)-geranyllinalool synthase, GES, UniProt Q93YV0)

Organism: Arabidopsis thaliana
EC: 4.2.3.144

Function
Involved in the biosynthesis of homoterpenes, attractants of herbivores parasitoids and predators (e.g. predatory mites and parasitoid wasps) (PubMed:21334702). Involved in diterpene (C20) biosynthesis (PubMed:18398052, PubMed:18842097). Catalyzes the conversion of geranylgeranyl diphosphate to (E,E)-geranyllinalool, the precursor of the insect-induced volatile C16-homoterpene TMTT (PubMed:18398052, PubMed:18842097).

Reactions catalysed
Geranylgeranyl-PP + Water => (E,E)-Geranyllinalool + Pyrophosphate